Text mining of the figure suggests these Homo sapiens genes: IRF3, IRF7, TNF

Caption: CD8+ T cell-enhancing nanovaccines for cancer treatment. (A) In adjuvant-loaded nanovaccines, cyclic nucleotides and Mn2+ activate the cGAS/STING pathway, leading to the production of type I IFN and inflammatory cytokines (IL-6, TNF) via IRF3/NF-κB/IRF7 signaling cascade. PC7A polymer facilitates antigen delivery and immune activation. TLR agonist further enhances immune responses through APC activation. (B) Nucleic acid-based nanovaccines carry DNA or mRNA cargo. After cellular uptake, these genetic materials undergo translation to generate antigens that trigger immune responses. (C) Tumor-derived antigen strategy utilizes tumor-specific antigens (TSA) and tumor-associated antigens (TAA) from tumor cells, which are incorporated into nanomaterials to stimulate CD8+ T cell responses. (D) Synthetic peptide approach employs artificially synthesized peptides that are formulated into nanomaterials. (E) Model antigen ovalbumin (OVA) demonstrates the interaction between nanovaccine-delivered antigens and CD8+ T cells through MHC class I presentation and T cell receptor recognition. These complementary strategies aim to enhance antitumor immune responses through CD8+ T cell activation
Paper: Nanovaccines empowering CD8+ T cells: a precision strategy to enhance cancer immunotherapy. Yunfan Lin, et al. Theranostics. 2025;15(7). PMC11898294, F7
Pathway figure: CD8+ T cell-enhancing nanovaccines for cancer treatment
